Polymerase switching on the C-strand of the telomere

Organism: Homo sapiens
Source: Reactome R-HSA-174411; GO: telomere maintenance via semi-conservative replication (GO:0032201)

Parent pathway: Telomere C-strand (Lagging Strand) Synthesis

After the primers are synthesized on the G-Rich strand, Replication Factor C binds to the 3'-end of the initiator DNA to trigger polymerase switching. The non-processive nature of pol alpha catalytic activity and the tight binding of Replication Factor C to the primer-template junction presumably lead to the turnover of the pol alpha:primase complex. After the Pol alpha-primase primase complex is displaced from the primer, the proliferating cell nuclear antigen (PCNA) binds to form a "sliding clamp" structure. Replication Factor C then dissociates, and DNA polymerase delta binds and catalyzes the processive synthesis of DNA.
Evidence (PubMed): 1670772, 1967833, 1671046

Steps in order:

Step 1: Formation of the CTF18 complex
CHTF18 (CTF18), a homolog of the RFC complex subunit RFC1, binds to CHTF8 (CTF8) and DSCC1 (DCC1) to form the evolutionarily conserved CTF18 complex (Merkle et al. 2003, Bermudez et al. 2003). Formation of a heterodimer between DSCC1 and CHTF8 may precede formation of a heterotrimer (Bermudez et al. 2003).
CHTF18 + DSCC1 + CHTF8 → CTF18 complex
Takes place in: nucleoplasm
Where:
  CTF18 complex = complex of CHTF18, DSCC1, CHTF8
Evidence (PubMed): 12766176, 12930902
Leads to: step 2

Step 2: Formation of the CTF18-RFC(7s) complex
The CTF18 complex, composed of RFC1 homolog CHTF18 (CTF18), CHTF8 (CTF8) and DSCC1 (DCC1) binds to RFC2, RFC3, RFC4 and RFC5 to form the evolutionarily conserved heteroheptameric CTF18-RFC complex (CTF18-RFC(7s)), in which the RFC1 subunit of the RFC complex is replaced with the CTF18 complex (Bermudez et al. 2003, Merkle et al. 2003). CHTF18 is able to form a heteropentameric CTF18-RFC complex (CTF18-RFC(5s)) with RFC2, RFC3, RFC4 and RFC5 in the absence of CHTF8 and DSCC1 (Bermudez et al. 2003, Shiomi et al. 2004).
RFC3 + RFC2 + RFC5 + RFC4 + CTF18 complex → CTF18-RFC(7s) complex
Takes place in: nucleoplasm
Where:
  CTF18-RFC(7s) complex = complex of RFC3, RFC2, RFC5, RFC4, CTF18 complex
Evidence (PubMed): 15066120, 12766176, 12930902
Leads to: step 3

Step 3: RFC binding displaces Pol Alpha on the C-strand of the telomere
Once the RNA-DNA primer is synthesized, replication factor C (RFC) initiates a reaction called "polymerase switching"; pol delta, the processive enzyme, replaces pol alpha, the priming enzyme. RFC binds to the 3'-end of the RNA-DNA primer on the Primosome, to displace the pol alpha primase complex. The binding of RFC triggers the binding of the primer recognition complex (Tsurimoto and Stillman 1991, Maga et al. 2000, Mossi et al. 2000). RFC is recruited to telomeres via interaction with 5'-phosphate ends of a telomere repeat sequence (Uchiumi et al. 1996, Uchiumi et al. 1999). In budding yeast, the alternative evolutionarily conserved RFC complex in which the RFC1 subunit is substituted with the CTF18 complex (composed of CHTF18, CHTF8 and DSCC1) plays a critical role in telomere maintenance (Hiraga et al. 2006, Gao et al. 2014). The CTF18-RFC complex is also implicated in telomere maintenance in fission yeast (Khair et al. 2010). It was shown that the human CTF18-RFC complex has a redundant function with the RFC pentamer in PCNA loading and DNA replication (Bermudez et al. 2003), but its role in human telomere maintenance has not been studied. Mouse CFT18 complex is necessary for proper development of germ cells (Berkowitz et al. 2012).
RFC,(CFT18-RFC) + RNA primer:DNA primer:G-strand extended telomere:POLA:primase → primosome + RFC Heteropentamer:RNA primer-DNA primer:G-strand extended telomere end + CST complex
Takes place in: nucleoplasm
Where:
  RFC,(CFT18-RFC) = any of RFC Heteropentamer, CTF18-RFC(7s) complex
  RFC Heteropentamer = complex of RFC3, RFC1, RFC5, RFC2, RFC4
  RNA primer:DNA primer:G-strand extended telomere:POLA:primase = complex of RNA primer:G-strand extended telomere end:POLA:primase, DNA primer
  RNA primer:G-strand extended telomere end:POLA:primase = complex of primosome, Shelterin complex, RNA primer, polynucleotide, CST complex
  primosome = complex of POLA2, POLA1, PRIM1:PRIM2
  PRIM1:PRIM2 = complex of PRIM2, PRIM1
  Shelterin complex = complex of TINF2, ACD, TERF1 homodimer, POT1, 2 TERF2IP, TERF2 homodimer
  TERF1 homodimer = complex of 2 TERF1
  TERF2 homodimer = complex of 2 TERF2
  CST complex = complex of TEN1, CTC1, STN1
  RFC Heteropentamer:RNA primer-DNA primer:G-strand extended telomere end = complex of Shelterin complex, RNA primer, DNA primer, polynucleotide, RFC,(CFT18-RFC)
Evidence (PubMed): 20505337, 10656792, 8954124, 24533124, 23133398, 10329413, 16525505, 10656791, 1671046, 12930902
Follows, from another pathway: The polymerase component of DNA polymerase alpha:primase synthesizes a 20-nucleotide primer on the G strand of the telomere (in Telomere C-strand synthesis initiation)
Leads to: step 4

Step 4: Loading of PCNA - Sliding Clamp Formation on the C-strand of the telomere
The binding of the primer recognition complex involves the loading of the proliferating cell nuclear antigen (PCNA). Replication Factor C (RFC) transiently opens the PCNA toroid in an ATP-dependent reaction, and then allows PCNA to re-close around the double helix adjacent to the primer terminus. This leads to the formation of the "sliding clamp" (Tsurimoto et al. 1990, Mossi and Hubscher 1998). In a human telomere replication model, RFC-mediated PCNA loading increases the processivity of telomeric C-strand synthesis, but does not eliminate polymerase delta stalling on the G-rich template (Lormand et al. 2013).
Interaction of RTEL1 with PCNA is needed for telomere replication and maintenance of telomere integrity (Vannier et al. 2013).
RFC Heteropentamer:RNA primer-DNA primer:G-strand extended telomere end + PCNA homotrimer + ATP + H2O → ADP + Pi + RFC Heteropentamer:RNA primer-DNA primer:G-strand extended telomere end duplex:PCNA homotrimer
Takes place in: nucleoplasm
Enzyme or catalyst: RFC Heteropentamer:RNA primer-DNA primer:G-strand extended telomere end, DNA clamp loader activity (active unit: RFC Heteropentamer)
Where:
  PCNA homotrimer = complex of 3 PCNA
  RFC Heteropentamer:RNA primer-DNA primer:G-strand extended telomere end duplex:PCNA homotrimer = complex of RFC Heteropentamer:RNA primer-DNA primer:G-strand extended telomere end, PCNA homotrimer
Evidence (PubMed): 24115439, 2165567, 24038470, 9660172
Leads to: step 5

Step 5: RFC dissociates after sliding clamp formation on the C-strand of the telomere
It is assumed that, as shown for generic DNA replication (Podust et al. 1998), the RFC complex dissociates from PCNA following sliding clamp formation at the telomere, and the DNA toroid alone tethers pol delta to the DNA.
RFC Heteropentamer:RNA primer-DNA primer:G-strand extended telomere end duplex:PCNA homotrimer → RNA primer-DNA primer:G-strand extended telomere:PCNA + RFC,(CFT18-RFC)
Takes place in: nucleoplasm
Where:
  RNA primer-DNA primer:G-strand extended telomere:PCNA = complex of Shelterin complex, PCNA homotrimer, RNA primer, DNA primer, polynucleotide
Evidence (PubMed): 9822671
Leads to: step 6

Step 6: Formation of Processive Complex on the C-strand of the telomere
The loading of proliferating cell nuclear antigen (PCNA) leads to recruitment of pol delta, the process of polymerase switching. Human PCNA is a homotrimer of 36 kDa subunits that form a toroidal structure. The loading of PCNA by RFC is a key event in the transition from the priming mode to the extension mode of DNA synthesis. The processive complex is composed of the pol delta holoenzyme and PCNA (Lee and Hurwitz 1990, Podust et al. 1998). While PCNA increases the processivity of the DNA polymerase delta during telomeric C-strand synthesis in a human telomere replication model, it does not eliminate the DNA polymerase delta stalling on the G-rich template (Lormand et al. 2013).
RNA primer-DNA primer:G-strand extended telomere:PCNA + DNA Polymerase delta tetramer → Processive complex loaded on telomere
Takes place in: nucleoplasm
Where:
  DNA Polymerase delta tetramer = complex of POLD2, POLD4, POLD3, POLD1
  Processive complex loaded on telomere = complex of RNA primer-DNA primer:G-strand extended telomere:PCNA, DNA Polymerase delta tetramer
Evidence (PubMed): 24038470, 1974050, 9822671
Leads on, in another pathway, to: Formation of C-strand Okazaki fragments (in Processive synthesis on the C-strand of the telomere)

Genes (26): ACD, CHTF18, CHTF8, CTC1, DSCC1, PCNA, POLA1, POLA2, POLD1, POLD2, POLD3, POLD4, POT1, PRIM1, PRIM2, RFC1, RFC2, RFC3, RFC4, RFC5, STN1, TEN1, TERF1, TERF2, TERF2IP, TINF2